Candidate Homo sapiens genes, from OCR of the figure and alias matching: RHEB, MTOR, RPS6, JUNB, ALK

Caption: The MEK/ERK signalling pathway in ALK+ ALCL. NPM-ALK activates Ras, Raf-1, MEK1/2, and ERK1/2. The ability of NPM-ALK to activate MEK/ERK appears not to be dependent on Raf-1. Rather, another MAP3K, Cot, may be important for activation of MEK/ERK in ALK+ ALCL, but it is not known whether Cot is activated by NPM-ALK signalling. The activation of ERK1/2 promotes ALK+ ALCL proliferation and survival, largely through the JunB transcription factor and serine/threonine kinase, mTOR. ERK1/2 activates the ETS-1 transcription factor which promotes the transcription of JunB. JunB promotes the transcription of CD30 and Granzyme B in this lymphoma, but likely has other important targets that have not yet been identified. ERK1/2 are thought to activate mTOR signalling in ALK+ ALCL by phosphorylating and inhibiting TSC1/2. mTOR phosphorylates and inhibits the cell cycle inhibitor, Rb. It also phosphorylates and activates p70S6K which phosphorylates RPS6 to promote cell growth. mTOR also influences the expression of genes that contribute to the survival and proliferation of ALK+ ALCL cells. MEK/ERK are also activated by signalling through CD30 in ALK+ ALCL, and this leads to enhanced CD30 expression.
Paper: NPM-ALK: The Prototypic Member of a Family of Oncogenic Fusion Tyrosine Kinases. Joel D. Pearson, et al. J Signal Transduct. 2012;2012:123253. PMC3407651, F2
Pathway figure: MEK/ERK signalling pathway in ALK+ ALCL
